MNXR201346: reaction in the MetaNetX namespace

Reaction: S-adenosyl-L-homocysteine (MNXM1102167) + a 5-methyluridine in 12S rRNA (MNXM1563312) = S-adenosyl-L-methionine (MNXM1363767) + a uridine in 12S rRNA (MNXM1563311)
Not balanced or not checked.
Compounds:
- S-adenosyl-L-homocysteine (MNXM1102167; chebi:57856), C14H20N6O5S, charge 0, SMILES NC1=NC=NC2=C1N=CN2[C@@H]1O[C@H](CSCC[C@H]([NH3+])C(=O)[O-])[C@@H](O)[C@H]1O
- a 5-methyluridine in 12S rRNA (MNXM1563312; rheaG:17792)
- S-adenosyl-L-methionine (MNXM1363767; chebi:59789), C15H23N6O5S, charge 1, SMILES C[S+](CC[C@H]([NH3+])C(=O)[O-])C[C@H]1O[C@@H](N2C=NC3=C2N=CN=C3N)[C@H](O)[C@@H]1O
- a uridine in 12S rRNA (MNXM1563311; rheaG:17791)

The same reaction in each source database:
- Rhea 69859: a uridine in 12S rRNA + S-adenosyl-L-methionine = a 5-methyluridine in 12S rRNA + S-adenosyl-L-homocysteine + H(+)
